10 reactions in ModelSEED biochemistry, ordered through shared intermediates.

1. Deoxyguanosine:orthophosphate ribosyltransferase (rxn01446): Phosphate + Deoxyguanosine <=> Guanine + deoxyribose-1-phosphate. EC 2.4.2.1, 2.4.2.4
2. D-deoxyribose 1,5-phosphomutase (rxn19378): deoxyribose-1-phosphate <=> DEOXY-RIBOSE-5P. EC 5.4.2.7
3. deoxyribose-phosphate aldolase (rxn19461): DEOXY-RIBOSE-5P <=> Acetaldehyde + Glyceraldehyde3-phosphate. EC 4.1.2.4; dG'0 4.9 +/- 0.1 kcal/mol (openTECR)
4. acetaldehyde:NAD+ oxidoreductase (CoA-acetylating) (rxn00171): NAD + CoA + Acetaldehyde <=> NADH + Acetyl-CoA + H+. EC 1.2.1.10; dG'0 -4.9 +/- 0.6 kcal/mol (openTECR)
5. Deoxyadenosine aminohydrolase (rxn01858): H2O + H+ + Deoxyadenosine => NH3 + Deoxyinosine. EC 3.5.4.4; dG'0 -4.0 +/- 1.5 kcal/mol (dGPredictor)
6. Deoxyinosine:orthophosphate ribosyltransferase (rxn01985): Phosphate + Deoxyinosine <=> HYXN + deoxyribose-1-phosphate. EC 2.4.2.1, 2.4.2.4; dG'0 2.3 +/- 0.1 kcal/mol (openTECR)
7. Deoxyadenosine:orthophosphate ribosyltransferase (rxn01859): Phosphate + Deoxyadenosine <=> Adenine + deoxyribose-1-phosphate. EC 2.4.2.1; dG'0 2.2 +/- 1.9 kcal/mol (dGPredictor)
8. DEOXYADENPHOSPHOR-RXN.c (rxn19453): Phosphate + Deoxyadenosine <=> Adenine + DEOXY-RIBOSE-1P. EC 2.4.2.1; dG'0 4.6 +/- 0.7 kcal/mol (eQuilibrator)
9. DEOXYGUANPHOSPHOR-RXN.c (rxn19455): Phosphate + Deoxyguanosine <=> Guanine + DEOXY-RIBOSE-1P. EC 2.4.2.1
10. DEOXYINOPHOSPHOR-RXN.c (rxn19457): Phosphate + Deoxyinosine <=> HYXN + DEOXY-RIBOSE-1P. EC 2.4.2.1; dG'0 2.3 +/- 0.1 kcal/mol (openTECR)

Name of this MetaCyc pathway: superpathway of purine deoxyribonucleosides degradation
Classes: Nucleoside and Nucleotide Degradation; Degradation/Utilization/Assimilation
Contains: 2'-deoxy-α-D-ribose 1-phosphate degradation; purine deoxyribonucleosides degradation I; purine deoxyribonucleosides degradation II